phosphoglycerate phosphatase
EC 3.1.3.20
Class: Hydrolases > Acting on ester bonds > Phosphoric-monoester hydrolases
Systematic name: D-glycerate-2-phosphate phosphohydrolase
Also called: D-2-phosphoglycerate phosphatase; glycerophosphate phosphatase

## Reaction
- D-glycerate 2-phosphate + H2O = D-glycerate + phosphate

## Reactions in KEGG
- 2-Phospho-D-glycerate + H2O <=> D-Glycerate + Orthophosphate (R01748)

## Substrates
- D-glycerate 2-phosphate; H2O

## Products
- D-glycerate; phosphate

## History
- EC 3.1.3.20 created 1972

## References
- Fallon HJ and Byrne WL. 2-phosphoglyceric acid phosphatase: identification and properties of the beef-liver enzyme. Biochim Biophys Acta 105:43-53 (1965) PMID:4284998
